Organism: Homo sapiens
Category: Metabolic

Description
Metabolites of Template4MB4 are predicted with biotransformer.

Proteins
Cytochrome P450 1A2 (CYP1A2, P05177); Cytochrome P450 3A4 (CYP3A4, P08684)

Compounds and other labels in the diagram
Liver; Midodrine; Pentazocine; Sildenafil

References
PMID 35536252

Pathway: Template4MB4 Predicted Metabolism Pathway (PW176476)